Target: RPS27
Organism: Homo sapiens
Identifier: P42677
Protein name: Small ribosomal subunit protein eS27

Regulation collected from pathway and interaction resources:
1. MAP3K1 (Mitogen-activated protein kinase kinase kinase 1) acts on RPS27 [PhosphoPoint, SPIKE; PMID 14743216, 17145710]
2. MAP3K3 (Mitogen-activated protein kinase kinase kinase 3) acts on RPS27 [PhosphoPoint, SPIKE; PMID 14743216, 17145710]
3. RIPK3 (Receptor-interacting serine/threonine-protein kinase 3) acts on RPS27 [PhosphoPoint, SPIKE; PMID 14743216, 17145710]
4. Signalling regulators without a cited paper, each acts on RPS27: CDK2, MAPK14 [HPRD, PhosphoSite, iPTMnet]
5. Signalling regulators without a cited paper, each activates RPS27: EIF1, EIF1AX, EIF2S2, EIF5, EIF5B, EIF6, RPS6KB1 [Wang]
6. Phosphorylation at Ser27 by MAPK14 [HPRD, PhosphoSite]; CDK2 [HPRD, PhosphoSite]
7. Binding partners, no direction known: APC [SPIKE; PMID 20936779]; ENOPH1 [HPRD, Lit-BM-17, SPIKE; PMID 16169070, 21900206]; RPS13 [HINT, Wang; PMID 23636399, 25901680, 25957688, 26155016, 27665925, 28723557, 28732596, 29143818, 29401259, 29875412, 31080011, 31160784, 32268098, 32680882, 32687489, 32744497, 32883864, 32908316, 32995777, 33009412, 33208940, 33289941, 33908345, 34516797, 35489072, 35732735, 36259929, 36321656, 36951107, 37020024, 37733586, 37802027, 37992713, 38227611, 38287194, 38641729]; RPS15A [HINT, Wang; PMID 23636399, 25901680, 25957688, 26155016, 27665925, 28723557, 28732596, 29143818, 29401259, 29875412, 31080011, 31160784, 32268098, 32680882, 32687489, 32744497, 32883864, 32908316, 32995777, 33009412, 33208940, 33289941, 33908345, 34516797, 35489072, 35732735, 36259929, 36321656, 36951107, 37020024, 37733586, 37802027, 37992713, 38227611, 38287194, 38641729]; RPS21 [HINT, Wang; PMID 23636399, 25901680, 25957688, 26155016, 27665925, 28723557, 28732596, 29143818, 29875412, 31080011, 31160784, 32268098, 32680882, 32687489, 32744497, 32883864, 32908316, 32995777, 33009412, 33208940, 33289941, 33908345, 35489072, 35732735, 36259929, 36321656, 36951107, 37020024, 37733586, 37802027, 37992713, 38227611, 38287194, 38641729]; RPS7 [HINT, Wang; PMID 23636399, 25901680, 25957688, 26155016, 27665925, 28723557, 28732596, 29143818, 29401259, 29875412, 31080011, 31160784, 32268098, 32680882, 32687489, 32744497, 32883864, 32908316, 32995777, 33009412, 33208940, 33289941, 33908345, 34516797, 35489072, 35732735, 36259929, 36321656, 36951107, 37020024, 37733586, 37802027, 37992713, 38227611, 38287194, 38641729]; RPSA [HINT, Wang; PMID 23636399, 25901680, 26155016, 27665925, 28723557, 28732596, 29143818, 29401259, 29875412, 31080011, 31160784, 32268098, 32680882, 32687489, 32744497, 32883864, 32908316, 32995777, 33009412, 33208940, 33289941, 33908345, 35489072, 35732735, 36259929, 36321656, 36951107, 37020024, 37733586, 37802027, 37992713, 38227611, 38287194, 38641729]

Intercellular roles and location: extracellular, intracellular